GW 4869
Homo sapiens, Comparative Toxicogenomics Database, MeSH C468773

GW 4869 results in decreased secretion of mRNA:
- MIR940 (PMID 28423620)

Interactions in context:
- GW 4869 inhibits the reaction [Diethylhexyl Phthalate results in increased expression of MIR26A1 protein] (PMID 33229049)

Effects on cell and tissue processes:
- GW 4869 results in decreased exosomal secretion, in Ovary, Cell Line, Tumor (PMID 28423620)
- [GW 4869 results in decreased exosomal secretion] which results in decreased secretion of MIR940 mRNA, in Ovary, Cell Line, Tumor (PMID 28423620)
- GW 4869 results in decreased extracellular exosome biogenesis, in Prostate, Stromal Cells, Myofibroblasts, Cell Line, Transformed (PMID 33359661)
- GW 4869 results in increased negative regulation of exosomal secretion, in Respiratory Mucosa, Cell Line, Transformed (PMID 34460027)
- GW 4869 inhibits the reaction [Diethylhexyl Phthalate results in increased positive regulation of cell migration], in A549 Cells (PMID 33229049)
- GW 4869 inhibits the reaction [[Testosterone results in increased stromal-epithelial cell signaling involved in prostate gland development] which results in increased positive regulation of collagen fibril organization], in Prostate, Epithelial Cells, Cell Line, Transformed (PMID 33359661)
- GW 4869 inhibits the reaction [[[Testosterone results in increased stromal-epithelial cell signaling involved in prostate gland development] which results in increased positive regulation of collagen fibril organization] which results in increased expression of COL1A1 mRNA], in Prostate, Epithelial Cells, Cell Line, Transformed (PMID 33359661)
- GW 4869 inhibits the reaction [[[Testosterone results in increased stromal-epithelial cell signaling involved in prostate gland development] which results in increased positive regulation of collagen fibril organization] which results in increased expression of COL1A1 protein], in Prostate, Epithelial Cells, Cell Line, Transformed (PMID 33359661)
- GW 4869 inhibits the reaction [[[Testosterone results in increased stromal-epithelial cell signaling involved in prostate gland development] which results in increased positive regulation of collagen fibril organization] which results in increased expression of COL3A1 mRNA], in Prostate, Epithelial Cells, Cell Line, Transformed (PMID 33359661)
- GW 4869 inhibits the reaction [[[Testosterone results in increased stromal-epithelial cell signaling involved in prostate gland development] which results in increased positive regulation of collagen fibril organization] which results in increased expression of COL3A1 protein], in Prostate, Epithelial Cells, Cell Line, Transformed (PMID 33359661)
- GW 4869 inhibits the reaction [Diethylhexyl Phthalate results in increased positive regulation of epithelial to mesenchymal transition], in A549 Cells (PMID 33229049)
- GW 4869 inhibits the reaction [[Testosterone results in increased stromal-epithelial cell signaling involved in prostate gland development] which results in increased positive regulation of epithelial to mesenchymal transition], in Prostate, Epithelial Cells, Cell Line, Transformed (PMID 33359661)
- GW 4869 inhibits the reaction [[[Testosterone results in increased stromal-epithelial cell signaling involved in prostate gland development] which results in increased positive regulation of epithelial to mesenchymal transition] which results in decreased expression of CDH1 mRNA], in Prostate, Epithelial Cells, Cell Line, Transformed (PMID 33359661)
- GW 4869 inhibits the reaction [[[Testosterone results in increased stromal-epithelial cell signaling involved in prostate gland development] which results in increased positive regulation of epithelial to mesenchymal transition] which results in decreased expression of CDH1 protein], in Prostate, Epithelial Cells, Cell Line, Transformed (PMID 33359661)
- GW 4869 inhibits the reaction [[[Testosterone results in increased stromal-epithelial cell signaling involved in prostate gland development] which results in increased positive regulation of epithelial to mesenchymal transition] which results in decreased expression of KRT18 mRNA], in Prostate, Epithelial Cells, Cell Line, Transformed (PMID 33359661)
- GW 4869 inhibits the reaction [[[Testosterone results in increased stromal-epithelial cell signaling involved in prostate gland development] which results in increased positive regulation of epithelial to mesenchymal transition] which results in decreased expression of KRT18 protein], in Prostate, Epithelial Cells, Cell Line, Transformed (PMID 33359661)
- GW 4869 inhibits the reaction [[[Testosterone results in increased stromal-epithelial cell signaling involved in prostate gland development] which results in increased positive regulation of epithelial to mesenchymal transition] which results in increased expression of ACTA2 mRNA], in Prostate, Epithelial Cells, Cell Line, Transformed (PMID 33359661)
- GW 4869 inhibits the reaction [[[Testosterone results in increased stromal-epithelial cell signaling involved in prostate gland development] which results in increased positive regulation of epithelial to mesenchymal transition] which results in increased expression of ACTA2 protein], in Prostate, Epithelial Cells, Cell Line, Transformed (PMID 33359661)
- GW 4869 inhibits the reaction [Testosterone results in increased stromal-epithelial cell signaling involved in prostate gland development], in Prostate, Stromal Cells, Myofibroblasts, Cell Line, Transformed (PMID 33359661)
- GW 4869 promotes the reaction [polyhexamethyleneguanidine results in decreased vesicle-mediated intercellular transport], in Respiratory Mucosa, Cell Line, Transformed, Extracellular Vesicles (PMID 34460027)
- GW 4869 promotes the reaction [[polyhexamethyleneguanidine results in decreased vesicle-mediated intercellular transport] which results in decreased transport of MIR451A mRNA], in Respiratory Mucosa, Cell Line, Transformed, Extracellular Vesicles (PMID 34460027)
- GW 4869 promotes the reaction [[polyhexamethyleneguanidine results in decreased vesicle-mediated intercellular transport] which results in increased expression of ACTA2 protein], in Respiratory Mucosa, Cell Line, Transformed (PMID 34460027)
